Organism: Homo sapiens

Steps in order:

Step 1: L-serine + palmitoyl-CoA + H+ → CO2 + 3-dehydrosphinganine + coenzyme A
Equation: ser + H+ + palmitoyl-CoA → coenzyme A + CO2 + 3-dehydrosphinganine
Compartment: cytosol
Catalyst: LCB 3 (SPTLC3) | LCB 1 (SPTLC1) [membrane] | LCB 2 (SPTLC2) [membrane] (EC 2.3.1.50)
Next: step 2

Step 2: 3-dehydrosphinganine + NADPH + H+ → sphinganine + NADP+
Equation: NADPH + H+ + 3-dehydrosphinganine → NADP+ + sphinganine
Compartment: cytosol
Catalyst: FVT-1 (KDSR) [extracellular region] (EC 1.1.1.102)
Next: step 3

Step 3: sphinganine + a long-chain acyl-CoA → a dihydroceramide + coenzyme A + H+
Equation: a long-chain acyl-CoA + sphinganine → coenzyme A + H+ + a dihydroceramide
Compartment: cytosol
Where:
  a long-chain acyl-CoA = long-chain fatty acyl-CoA
  a dihydroceramide = N-acylsphinganine
Next: step 4

Step 4: a dihydroceramide → a ceramide + 2 H+
Equation: a dihydroceramide → 2 H+ + a ceramide
Compartment: cytosol
Catalyst: Sphingolipid delta(4)-desaturase/C4-hydroxylase DES2 (DEGS2)
Where:
  a ceramide: any of a plant ceramide (I), N-acylsphingosine 1-phosphate, N-acylsphinganine, an alpha hydroxyphytoceramide, a plant ceramide 1-phosphate

Participating genes (5): DEGS2, KDSR, SPTLC1, SPTLC2, SPTLC3

These steps make up the pathway: ceramide biosynthesis
HumanCyc (Pathway Commons 12) PWY3DJ-12

Ceramide receives a lot of attention as a potential endogenous mediator of apoptosis in response to cytokines, antigens, anticancer drugs, or environmental stress inducers (PMID 10652518). These diverse stimuli can induce sphingomyelin hydrolysis accompanied by the accumulation of ceramide, which occurs before morphological changes. In addition, administration of exogenous ceramide analogs can mimic apoptotic cell death. These observations led to the proposal that ceramide has a key role in apoptosis signaling (PMID 12531549).
PMID: 12531549, 10652518